Gut microbiota-regulated ncRNAs in myocardial infarction
The gut-heart dialogue: an epigenetic perspective on myocardial infarction. Jie Song, et al. NPJ Biofilms Microbiomes. 2026;12(NA). PMC13216606, F4

Metabolites produced by the gut microbiota reach myocardial tissue via the systemic circulation, where they directly or indirectly influence the expression of ncRNAs, thereby modulating transcription, translation, and signal pathway activation. Furthermore, intestinal stress induced by myocardial infarction serves as a trigger for the dysregulation of ncRNA expression profiles. Through novel epigenetic mechanisms involving snoRNAs and tRFs/tiRNAs, this dysregulation affects ribosomal preference and mRNA expression within various cell types of the myocardial tissue. Created with BioRender.com

Possible Homo sapiens genes, matched automatically to the figure's text: MALAT1, KCNQ1OT1, NLRP3, MT-TA
